Text mining of the figure suggests these Homo sapiens genes: GRB2, TRAF2, CRK, FRK, NR0B2
Text mining of the figure suggests these Mus musculus genes: Grb2, Traf2, Crk, Frk, Nr0b2

Caption: . Enrichment of the PPAR signaling pathway in muscle from Iberian fetuses.
Paper: Impact of genotype, body weight and sex on the prenatal muscle transcriptome of Iberian pigs. Consolación García-Contreras, et al. PLoS One. 2020;15(1):e0227861. PMC6986718, F3
Pathway figure: Impact of genotype, body weight and sex on the prenatal muscle transcriptome of Iberian pigs
